Equation: L-histidinol phosphate + 2-oxoglutarate = 3-(imidazol-4-yl)-2-oxopropyl phosphate + L-glutamate
Left side:
- L-histidinol phosphate [L-histidinol phosphate(1−)]: CHEBI:57980; formula C6H11N3O4P, charge -1; SMILES [NH3+][C@H](COP(=O)([O-])[O-])Cc1c[nH]cn1
- 2-oxoglutarate [2-oxoglutarate(2−)]: CHEBI:16810; formula C5H4O5, charge -2; SMILES O=C([O-])CCC(=O)C(=O)[O-]
Right side:
- 3-(imidazol-4-yl)-2-oxopropyl phosphate [3-(imidazol-4-yl)-2-oxopropyl phosphate(2−)]: CHEBI:57766; formula C6H7N2O5P, charge -2; SMILES O=C(COP(=O)([O-])[O-])Cc1c[nH]cn1
- L-glutamate [L-glutamate(1−)]: CHEBI:29985; formula C5H8NO4, charge -1; SMILES [NH3+][C@@H](CCC(=O)[O-])C(=O)[O-]
Reaction SMILES (left to right): [NH3+][C@H](COP(=O)([O-])[O-])CC1=CNC=N1.O=C([O-])CCC(=O)C(=O)[O-]>>O=C(COP(=O)([O-])[O-])CC1=CNC=N1.[NH3+][C@@H](CCC(=O)[O-])C(=O)[O-]
Status: approved, chemically balanced.

Enzymes curated in Swiss-Prot (508 proteins, 458 organisms):
- Escherichia coli (strain K12): hisC (P06986; experimental; PMID:2999081)
- Mycobacterium tuberculosis (strain ATCC 25618 / H37Rv): hisC (P9WML7; experimental; PMID:26738801); Rv2231c (P9WQ89; experimental; PMID:38698289)
- Zymomonas mobilis subsp. mobilis (strain ATCC 31821 / ZM4 / CP4): hisC (P34037; experimental; PMID:7883715)
- Acetobacter pasteurianus (Acetobacter turbidans): hisC (P45358)
- Acidiphilium cryptum (strain JF-5): hisC (A5FVN2; by sequence model)
- Acidovorax ebreus (strain TPSY) (Diaphorobacter sp. (strain TPSY)): hisC (B9MDV4; by sequence model)
- Acidovorax sp. (strain JS42): hisC (A1W431; by sequence model)
- Acinetobacter baumannii (strain AB0057): hisC (B7I6C5; by sequence model)
- Acinetobacter baumannii (strain AB307-0294): hisC (B7GZI3; by sequence model)
- Acinetobacter baumannii (strain ACICU): hisC (B2HTW5; by sequence model)
- Acinetobacter baumannii (strain ATCC 17978 / DSM 105126 / CIP 53.77 / LMG 1025 / NCDC KC755 / 5377): hisC (A3M2I8; by sequence model)
- Acinetobacter baumannii (strain AYE): hisC (B0V7Q2; by sequence model)
- Acinetobacter baumannii (strain SDF): hisC (B0VV21; by sequence model)
- Acinetobacter baylyi (strain ATCC 33305 / BD413 / ADP1): hisC (Q6FEC7; by sequence model)
- Aeromonas hydrophila subsp. hydrophila (strain ATCC 7966 / DSM 30187 / BCRC 13018 / CCUG 14551 / JCM 1027 / KCTC 2358 / NCIMB 9240 / NCTC 8049): hisC (A0KKB7; by sequence model)
- Aeromonas salmonicida (strain A449): hisC (A4SMP7; by sequence model)
- Agrobacterium fabrum (strain C58 / ATCC 33970) (Agrobacterium tumefaciens (strain C58)): hisC (Q8U9W3; by sequence model)
- Akkermansia muciniphila (strain ATCC BAA-835 / DSM 22959 / JCM 33894 / BCRC 81048 / CCUG 64013 / CIP 107961 / Muc): hisC (B2UPR9; by sequence model)
- Aliarcobacter butzleri (strain RM4018) (Arcobacter butzleri): hisC (A8EWM9; by sequence model)
- Aliivibrio fischeri (strain ATCC 700601 / ES114) (Vibrio fischeri): hisC (Q5E637; by sequence model)
- Aliivibrio fischeri (strain MJ11) (Vibrio fischeri): hisC (B5FDA0; by sequence model)
- Aliivibrio salmonicida (strain LFI1238) (Vibrio salmonicida (strain LFI1238)): hisC (B6EJ89; by sequence model)
- Alkaliphilus oremlandii (strain OhILAs) (Clostridium oremlandii (strain OhILAs)): hisC (A8MEH2; by sequence model)
- Anaeromyxobacter sp. (strain Fw109-5): hisC (A7HCR6; by sequence model)
- Anoxybacillus flavithermus (strain DSM 21510 / WK1): hisC (B7GHJ8; by sequence model)
- Aquifex aeolicus (strain VF5): hisC (O67857; by sequence model)
- Arabidopsis thaliana (Mouse-ear cress): HISN6A (B9DHD3); HISN6B (P0DI07; curator inference; PMID:17434988)
- Archaeoglobus fulgidus (strain ATCC 49558 / DSM 4304 / JCM 9628 / NBRC 100126 / VC-16): hisC2 (O28255); hisC1 (O28277)
- Aromatoleum aromaticum (strain DSM 19018 / LMG 30748 / EbN1) (Azoarcus sp. (strain EbN1)): hisC (Q5P791; by sequence model)
- Azorhizobium caulinodans (strain ATCC 43989 / DSM 5975 / JCM 20966 / LMG 6465 / NBRC 14845 / NCIMB 13405 / ORS 571): hisC (A8HZS2; by sequence model)
- Bacillus anthracis: hisC2 (Q81P62); hisC1 (Q81SV5)
- Bacillus cereus (strain ATCC 10987 / NRS 248): hisC2 (Q736A5; by sequence model); hisC1 (Q73AX7; by sequence model)
- Bacillus cereus (strain ATCC 14579 / DSM 31 / CCUG 7414 / JCM 2152 / NBRC 15305 / NCIMB 9373 / NCTC 2599 / NRRL B-3711): hisC2 (Q81C43); hisC1 (Q81FQ1)
- Bacillus cereus (strain ZK / E33L): hisC2 (Q63A05; by sequence model); hisC1 (Q63DL4; by sequence model)
- Bacillus cytotoxicus (strain DSM 22905 / CIP 110041 / 391-98 / NVH 391-98): hisC (A7GN55; by sequence model)
- Bacillus licheniformis (strain ATCC 14580 / DSM 13 / JCM 2505 / CCUG 7422 / NBRC 12200 / NCIMB 9375 / NCTC 10341 / NRRL NRS-1264 / Gibson 46): hisC (Q65I37; by sequence model)
- Bacillus pumilus (strain SAFR-032): hisC (A8FEJ6; by sequence model)
- Bacillus subtilis (strain 168): hisC (P17731)
- Bacillus subtilis subsp. natto: hisC (Q8KZ92; by sequence model)
- Bacillus thuringiensis subsp. konkukian (strain 97-27): hisC2 (Q6HHF6; by sequence model); hisC1 (Q6HL37; by sequence model)
- Bacillus velezensis (strain DSM 23117 / BGSC 10A6 / LMG 26770 / FZB42) (Bacillus amyloliquefaciens subsp. plantarum): hisC (A7Z614; by sequence model)
- Bacteroides fragilis (strain ATCC 25285 / DSM 2151 / CCUG 4856 / JCM 11019 / LMG 10263 / NCTC 9343 / Onslow / VPI 2553 / EN-2): hisC (Q5LAZ9; by sequence model)
- Bacteroides fragilis (strain YCH46): hisC (Q64RE8; by sequence model)
- Bacteroides thetaiotaomicron (strain ATCC 29148 / DSM 2079 / JCM 5827 / CCUG 10774 / NCTC 10582 / VPI-5482 / E50): hisC (Q8ABA8; by sequence model)
- Baumannia cicadellinicola subsp. Homalodisca coagulata: hisC (Q1LT68; by sequence model)
- Bdellovibrio bacteriovorus (strain ATCC 15356 / DSM 50701 / NCIMB 9529 / HD100): hisC (P60998; by sequence model)
- Beijerinckia indica subsp. indica (strain ATCC 9039 / DSM 1715 / NCIMB 8712): hisC (B2IDA4; by sequence model)
- Bifidobacterium adolescentis (strain ATCC 15703 / DSM 20083 / NCTC 11814 / E194a): hisC (A1A2H6; by sequence model)
- Bifidobacterium longum (strain NCC 2705): hisC (Q8G4S8; by sequence model)
- Blochmanniella floridana: hisC (Q7VQW9; by sequence model)
- Blochmanniella pennsylvanica (strain BPEN): hisC (Q492K2; by sequence model)
- Bordetella bronchiseptica (strain ATCC BAA-588 / NCTC 13252 / RB50) (Alcaligenes bronchisepticus): hisC2 (Q7WDY3); hisC1 (Q7WHN5)
- Bordetella parapertussis (strain 12822 / ATCC BAA-587 / NCTC 13253): hisC2 (Q7W2Y3); hisC1 (Q7W6Q1)
- Bordetella pertussis (strain Tohama I / ATCC BAA-589 / NCTC 13251): hisC2 (Q7VSZ0); hisC1 (Q7VWL5)
- Brachyspira hyodysenteriae (strain ATCC 49526 / WA1): hisC (C0R1Z0; by sequence model)
- Bradyrhizobium diazoefficiens (strain JCM 10833 / BCRC 13528 / IAM 13628 / NBRC 14792 / USDA 110): hisC1 (Q89GX0); hisC2 (Q89UL9)
- Brevibacillus brevis (strain 47 / JCM 6285 / NBRC 100599): hisC (C0ZCE7; by sequence model)
- Brucella abortus (strain 2308): hisC (Q2YR81; by sequence model)
- Brucella abortus biovar 1 (strain 9-941): hisC (Q57AR7; by sequence model)
- Brucella melitensis biotype 1 (strain ATCC 23456 / CCUG 17765 / NCTC 10094 / 16M): hisC (Q8YJK3; by sequence model)
- Brucella ovis (strain ATCC 25840 / 63/290 / NCTC 10512): hisC (A5VSV7; by sequence model)
- Brucella suis biovar 1 (strain 1330): hisC (Q8FY98; by sequence model)
- Buchnera aphidicola subsp. Acyrthosiphon pisum (strain 5A): hisC (B8D8Q3; by sequence model)
- Buchnera aphidicola subsp. Acyrthosiphon pisum (strain APS) (Acyrthosiphon pisum symbiotic bacterium): hisC (P57202)
- Buchnera aphidicola subsp. Acyrthosiphon pisum (strain Tuc7): hisC (B8D707; by sequence model)
- Buchnera aphidicola subsp. Baizongia pistaciae (strain Bp): hisC (Q89AX7)
- Buchnera aphidicola subsp. Cinara cedri (strain Cc): hisC (Q058A6; by sequence model)
- Buchnera aphidicola subsp. Diuraphis noxia: hisC (Q84I53; by sequence model)
- Buchnera aphidicola subsp. Melaphis rhois: hisC (Q84I52; by sequence model)
- Buchnera aphidicola subsp. Schizaphis graminum (strain Sg): hisC (Q9ZHE5)
- Buchnera aphidicola subsp. Schlechtendalia chinensis: hisC (Q84I51; by sequence model)
- Burkholderia lata (strain ATCC 17760 / DSM 23089 / LMG 22485 / NCIMB 9086 / R18194 / 383): hisC2 (Q39CT7; by sequence model); hisC1 (Q39K90; by sequence model); hisC3 (Q39M27; by sequence model)
- Burkholderia mallei (strain ATCC 23344): hisC2 (Q62FC0; by sequence model); hisC1 (Q62GE0; by sequence model)
- Burkholderia multivorans (strain ATCC 17616 / 249): hisC (Q845V2; by sequence model)
- Burkholderia pseudomallei (strain 1710b): hisC2 (Q3JMZ7; by sequence model); hisC1 (Q3JW89; by sequence model)
- Burkholderia pseudomallei (strain K96243): hisC2 (Q63Q87; by sequence model); hisC1 (Q63XM1; by sequence model)
- Caldanaerobacter subterraneus subsp. tengcongensis (strain DSM 15242 / JCM 11007 / NBRC 100824 / MB4) (Thermoanaerobacter tengcongensis): hisC (Q8R5Q4; by sequence model)
- Caldicellulosiruptor saccharolyticus (strain ATCC 43494 / DSM 8903 / Tp8T 6331): hisC (A4XMY1; by sequence model)
- Campylobacter concisus (strain 13826): hisC (A7ZCF3; by sequence model)
- Campylobacter curvus (strain 525.92): hisC (A7H084; by sequence model)
- Campylobacter fetus subsp. fetus (strain 82-40): hisC (A0RMN9; by sequence model)
- Campylobacter hominis (strain ATCC BAA-381 / DSM 21671 / CCUG 45161 / LMG 19568 / NCTC 13146 / CH001A): hisC (A7I2V8; by sequence model)
- Campylobacter jejuni (strain RM1221): hisC (Q5HWF4; by sequence model)
- Campylobacter jejuni subsp. doylei (strain ATCC BAA-1458 / RM4099 / 269.97): hisC (A7H556; by sequence model)
- Campylobacter jejuni subsp. jejuni serotype O:2 (strain ATCC 700819 / NCTC 11168): hisC (Q9PII2; by sequence model)
- Campylobacter jejuni subsp. jejuni serotype O:23/36 (strain 81-176): hisC (A1VY36; by sequence model)
- Campylobacter jejuni subsp. jejuni serotype O:6 (strain 81116 / NCTC 11828): hisC (A8FKA6; by sequence model)
- Campylobacter lari (strain RM2100 / D67 / ATCC BAA-1060): hisC (B9KDN6; by sequence model)
- Candida maltosa (Yeast): HIS5 (P56099)
- Carboxydothermus hydrogenoformans (strain ATCC BAA-161 / DSM 6008 / Z-2901): hisC2 (Q3AAT6; by sequence model); hisC1 (Q3AD52; by sequence model)
- Caulobacter vibrioides (strain ATCC 19089 / CIP 103742 / CB 15) (Caulobacter crescentus): hisC2 (Q9A5B6); hisC1 (Q9A671)
- Cellvibrio japonicus (strain Ueda107) (Pseudomonas fluorescens subsp. cellulosa): hisC (B3PCJ2; by sequence model)
- Cereibacter sphaeroides (strain ATCC 17023 / DSM 158 / JCM 6121 / CCUG 31486 / LMG 2827 / NBRC 12203 / NCIMB 8253 / ATH 2.4.1.) (Rhodobacter sphaeroides): hisC (Q3J445; by sequence model)
- Cereibacter sphaeroides (strain ATCC 17025 / ATH 2.4.3) (Rhodobacter sphaeroides): hisC (A4WUN9; by sequence model)
- Cereibacter sphaeroides (strain ATCC 17029 / ATH 2.4.9) (Rhodobacter sphaeroides): hisC (A3PIA4; by sequence model)
- Cereibacter sphaeroides (strain KD131 / KCTC 12085) (Rhodobacter sphaeroides): hisC (B9KPH4; by sequence model)
- Chelativorans sp. (strain BNC1): hisC (Q11DR9; by sequence model)
- Chlorobaculum parvum (strain DSM 263 / NCIMB 8327) (Chlorobium vibrioforme subsp. thiosulfatophilum): hisC (B3QP11; by sequence model)
- Chlorobaculum tepidum (strain ATCC 49652 / DSM 12025 / NBRC 103806 / TLS) (Chlorobium tepidum): hisC (Q8KD01; by sequence model)
- Chlorobium chlorochromatii (strain CaD3): hisC (Q3ARM7; by sequence model)
- Chlorobium limicola (strain DSM 245 / NBRC 103803 / 6330): hisC (B3ECG2; by sequence model)
- Chlorobium luteolum (strain DSM 273 / BCRC 81028 / 2530) (Pelodictyon luteolum): hisC (Q3B3L3; by sequence model)
- Chlorobium phaeobacteroides (strain DSM 266 / SMG 266 / 2430): hisC (A1BGB4; by sequence model)
- Chlorobium phaeovibrioides (strain DSM 265 / 1930) (Prosthecochloris vibrioformis (strain DSM 265)): hisC (A4SE60; by sequence model)
- Christiangramia forsetii (strain DSM 17595 / CGMCC 1.15422 / KT0803) (Gramella forsetii): hisC (A0M287; by sequence model)
- Chromobacterium violaceum (strain ATCC 12472 / DSM 30191 / JCM 1249 / CCUG 213 / NBRC 12614 / NCIMB 9131 / NCTC 9757 / MK): hisC (Q7P0F4; by sequence model)
- Chromohalobacter israelensis (strain ATCC BAA-138 / DSM 3043 / CIP 106854 / NCIMB 13768 / 1H11) (Chromohalobacter salexigens): hisC (Q1R089; by sequence model)
- Citrifermentans bemidjiense (strain ATCC BAA-1014 / DSM 16622 / JCM 12645 / Bem) (Geobacter bemidjiensis): hisC (B5E9W9; by sequence model)
- Citrobacter koseri (strain ATCC BAA-895 / CDC 4225-83 / SGSC4696): hisC (A8AEK3; by sequence model)
- Clostridium acetobutylicum (strain ATCC 824 / DSM 792 / JCM 1419 / IAM 19013 / LMG 5710 / NBRC 13948 / NRRL B-527 / VKM B-1787 / 2291 / W): hisC (Q97ES6; by sequence model)
- Clostridium beijerinckii (strain ATCC 51743 / NCIMB 8052) (Clostridium acetobutylicum): hisC (A6LUF3; by sequence model)
- Clostridium botulinum (strain 657 / Type Ba4): hisC (C3KVX5; by sequence model)
- Clostridium botulinum (strain ATCC 19397 / Type A): hisC (A7FU81; by sequence model)
- Clostridium botulinum (strain Hall / ATCC 3502 / NCTC 13319 / Type A): hisC (A5I245; by sequence model)
- Clostridium botulinum (strain Kyoto / Type A2): hisC (C1FN41; by sequence model)
- Clostridium botulinum (strain Langeland / NCTC 10281 / Type F): hisC (A7GDQ6; by sequence model)
- Clostridium botulinum (strain Okra / Type B1): hisC (B1ILA9; by sequence model)
- Clostridium kluyveri (strain ATCC 8527 / DSM 555 / NBRC 12016 / NCIMB 10680 / K1): hisC (A5N7Q7; by sequence model)
- Clostridium kluyveri (strain NBRC 12016): hisC (B9E168; by sequence model)
- Clostridium novyi (strain NT): hisC (A0PXP5; by sequence model)
- Colwellia psychrerythraea (strain 34H / ATCC BAA-681) (Vibrio psychroerythus): hisC (Q47XB7; by sequence model)
- Corynebacterium diphtheriae (strain ATCC 700971 / NCTC 13129 / Biotype gravis): hisC (P60999; by sequence model)
- Corynebacterium efficiens (strain DSM 44549 / YS-314 / AJ 12310 / JCM 11189 / NBRC 100395): hisC (Q8FNZ1)
- Corynebacterium glutamicum (strain ATCC 13032 / DSM 20300 / JCM 1318 / BCRC 11384 / CCUG 27702 / LMG 3730 / NBRC 12168 / NCIMB 10025 / NRRL B-2784 / 534): hisC (Q9KJU4; by sequence model)
- Corynebacterium glutamicum (strain R): hisC (A4QFG6; by sequence model)
- Corynebacterium jeikeium (strain K411): hisC (Q4JW58; by sequence model)
- Crocosphaera subtropica (strain ATCC 51142 / BH68) (Cyanothece sp. (strain ATCC 51142)): hisC (B1WY56; by sequence model)
- Cronobacter sakazakii (strain ATCC BAA-894) (Enterobacter sakazakii): hisC (A7MJP4; by sequence model)
- Cupriavidus pinatubonensis (strain JMP 134 / LMG 1197) (Cupriavidus necator (strain JMP 134)): hisC2 (Q46WL3; by sequence model); hisC1 (Q46Y48; by sequence model)
- Cutibacterium acnes (strain DSM 16379 / KPA171202) (Propionibacterium acnes): hisC (Q6A8L4; by sequence model)
- Cyanothece sp. (strain PCC 7425 / ATCC 29141): hisC (B8HW95; by sequence model)
- Cytophaga hutchinsonii (strain ATCC 33406 / DSM 1761 / CIP 103989 / NBRC 15051 / NCIMB 9469 / D465): hisC (Q11VM5; by sequence model)
- Dechloromonas aromatica (strain RCB): hisC2 (Q47AL9; by sequence model); hisC1 (Q47GP2; by sequence model)
- Dehalococcoides mccartyi (strain ATCC BAA-2100 / JCM 16839 / KCTC 5957 / BAV1): hisC (A5FR29; by sequence model)
- Dehalococcoides mccartyi (strain ATCC BAA-2266 / KCTC 15142 / 195) (Dehalococcoides ethenogenes (strain 195)): hisC (Q3Z879; by sequence model)
- Dehalococcoides mccartyi (strain CBDB1): hisC (Q3ZXL8; by sequence model)
- Deinococcus radiodurans (strain ATCC 13939 / DSM 20539 / JCM 16871 / CCUG 27074 / LMG 4051 / NBRC 15346 / NCIMB 9279 / VKM B-1422 / R1): hisC (Q9RRM7; by sequence model)
- Desulfitobacterium hafniense (strain DSM 10664 / DCB-2): hisC (B8FP20; by sequence model)
- Desulfitobacterium hafniense (strain Y51): hisC (Q24QJ1; by sequence model)
- Desulfotalea psychrophila (strain LSv54 / DSM 12343): hisC (Q6AQK2; by sequence model)
- Dinoroseobacter shibae (strain DSM 16493 / NCIMB 14021 / DFL 12): hisC (A8LK96; by sequence model)
- Enterobacter sp. (strain 638): hisC (A4WC70; by sequence model)
- Erythrobacter litoralis (strain HTCC2594): hisC (Q2N7G6; by sequence model)
- Escherichia coli (strain 55989 / EAEC): hisC (B7L9P8; by sequence model)
- Escherichia coli (strain ATCC 8739 / DSM 1576 / NBRC 3972 / NCIMB 8545 / WDCM 00012 / Crooks): hisC (B1IZ53; by sequence model)
- Escherichia coli (strain K12 / DH10B): hisC (B1X6V8; by sequence model)
- Escherichia coli (strain K12 / MC4100 / BW2952): hisC (C4ZSB0; by sequence model)
- Escherichia coli (strain SE11): hisC (B6I848; by sequence model)
- Escherichia coli (strain SMS-3-5 / SECEC): hisC (B1LP20; by sequence model)
- Escherichia coli (strain UTI89 / UPEC): hisC (Q1RA52; by sequence model)
- Escherichia coli O127:H6 (strain E2348/69 / EPEC): hisC (B7UT58; by sequence model)
- Escherichia coli O139:H28 (strain E24377A / ETEC): hisC (A7ZNJ3; by sequence model)
- Escherichia coli O157:H7: hisC (Q9S5G6)
- Escherichia coli O157:H7 (strain EC4115 / EHEC): hisC (B5YU77; by sequence model)
- Escherichia coli O17:K52:H18 (strain UMN026 / ExPEC): hisC (B7NC61; by sequence model)
- Escherichia coli O1:K1 / APEC: hisC (A1ACN3; by sequence model)
- Escherichia coli O45:K1 (strain S88 / ExPEC): hisC (B7MDH5; by sequence model)
- Escherichia coli O6:H1 (strain CFT073 / ATCC 700928 / UPEC): hisC (Q8FG51; by sequence model)
- Escherichia coli O6:K15:H31 (strain 536 / UPEC): hisC (Q0TG66; by sequence model)
- Escherichia coli O7:K1 (strain IAI39 / ExPEC): hisC (B7NQG9; by sequence model)
- Escherichia coli O8 (strain IAI1): hisC (B7M400; by sequence model)
- Escherichia coli O81 (strain ED1a): hisC (B7MWU0; by sequence model)
- Escherichia coli O9:H4 (strain HS): hisC (A8A1P5; by sequence model)
- Escherichia fergusonii (strain ATCC 35469 / DSM 13698 / CCUG 18766 / IAM 14443 / JCM 21226 / LMG 7866 / NBRC 102419 / NCTC 12128 / CDC 0568-73): hisC (B7LUF2; by sequence model)
- Flavobacterium johnsoniae (strain ATCC 17061 / DSM 2064 / JCM 8514 / BCRC 14874 / CCUG 350202 / NBRC 14942 / NCIMB 11054 / UW101) (Cytophaga johnsonae): hisC (A5FFY0; by sequence model)
- Flavobacterium psychrophilum (strain ATCC 49511 / DSM 21280 / CIP 103535 / JIP02/86): hisC (A6GY79; by sequence model)
- Francisella philomiragia subsp. philomiragia (strain ATCC 25017 / CCUG 19701 / FSC 153 / O#319-036): hisC (B0TY45; by sequence model)
- Frankia casuarinae (strain DSM 45818 / CECT 9043 / HFP020203 / CcI3): hisC (Q2J8K9; by sequence model)
- Geobacillus kaustophilus (strain HTA426): hisC (Q5KXV3; by sequence model)
- Geobacillus sp. (strain WCH70): hisC (C5D3D2; by sequence model)
- Geobacillus thermodenitrificans (strain NG80-2): hisC (A4IQ80; by sequence model)
- Geobacter metallireducens (strain ATCC 53774 / DSM 7210 / GS-15): hisC (Q39YP6; by sequence model)
- Geobacter sp. (strain M21): hisC (C6E916; by sequence model)
- Geobacter sulfurreducens (strain ATCC 51573 / DSM 12127 / PCA): hisC (P61000; by sequence model)
- Geotalea daltonii (strain DSM 22248 / JCM 15807 / FRC-32) (Geobacter daltonii): hisC (B9LZ53; by sequence model)
- Geotalea uraniireducens (strain Rf4) (Geobacter uraniireducens): hisC (A5G9G1; by sequence model)
- Gloeobacter violaceus (strain ATCC 29082 / PCC 7421): hisC (Q7NL03; by sequence model)
- Gluconacetobacter diazotrophicus (strain ATCC 49037 / DSM 5601 / CCUG 37298 / CIP 103539 / LMG 7603 / PAl5): hisC (A9H311; by sequence model)
- Gluconobacter oxydans (strain 621H) (Gluconobacter suboxydans): hisC2 (Q5FQA6; by sequence model); hisC1 (Q5FRR4; by sequence model)
- Granulibacter bethesdensis (strain ATCC BAA-1260 / CGDNIH1): hisC (Q0BVW4; by sequence model)
- Haemophilus influenzae (strain 86-028NP): hisC2 (Q4QLD1; by sequence model); hisC1 (Q4QN73; by sequence model)
- Haemophilus influenzae (strain ATCC 51907 / DSM 11121 / KW20 / Rd): hisC1 (P44423); hisC2 (Q57004)
- Haemophilus influenzae (strain PittEE): hisC (A5UA19; by sequence model)
- Haemophilus influenzae (strain PittGG): hisC (A5UGY2; by sequence model)
- Hahella chejuensis (strain KCTC 2396): hisC (Q2SBJ7; by sequence model)
- Halalkalibacterium halodurans (strain ATCC BAA-125 / DSM 18197 / FERM 7344 / JCM 9153 / C-125) (Bacillus halodurans): hisC (Q9KCA8; by sequence model)
- Haloarcula marismortui (strain ATCC 43049 / DSM 3752 / JCM 8966 / VKM B-1809) (Halobacterium marismortui): hisC (Q5V4K3; by sequence model)
- Halobacterium salinarum (strain ATCC 29341 / DSM 671 / R1): hisC (B0R4Q4; by sequence model)
- Halobacterium salinarum (strain ATCC 700922 / JCM 11081 / NRC-1) (Halobacterium halobium): hisC (Q9HQS0; by sequence model)
- Haloferax volcanii (strain ATCC 29605 / DSM 3757 / JCM 8879 / NBRC 14742 / NCIMB 2012 / VKM B-1768 / DS2) (Halobacterium volcanii): hisC (P17736)
- Haloquadratum walsbyi (strain DSM 16790 / HBSQ001): hisC (Q18F03; by sequence model)
- Halorubrum lacusprofundi (strain ATCC 49239 / DSM 5036 / JCM 8891 / ACAM 34): hisC (B9LNJ8; by sequence model)
- Helicobacter hepaticus (strain ATCC 51449 / 3B1): hisC (Q7VIJ3; by sequence model)
- Hydrogenobaculum sp. (strain Y04AAS1): hisC (B4U9L1; by sequence model)
- Hydrogenovibrio crunogenus (strain DSM 25203 / XCL-2) (Thiomicrospira crunogena): hisC2 (Q31GD4; by sequence model); hisC1 (Q31I36; by sequence model)
- Hyphomonas neptunium (strain ATCC 15444): hisC (Q0C348; by sequence model)
- Idiomarina loihiensis (strain ATCC BAA-735 / DSM 15497 / L2-TR): hisC2 (Q5QWQ9; by sequence model); hisC1 (Q5QZ49; by sequence model)
- Jannaschia sp. (strain CCS1): hisC (Q28TL1; by sequence model)
- Klebsiella pneumoniae subsp. pneumoniae (strain ATCC 700721 / MGH 78578): hisC (A6TBC4; by sequence model)
- Klebsiella variicola (strain 342) (Klebsiella pneumoniae): hisC (B5XPE6; by sequence model)
- Lactiplantibacillus plantarum (strain ATCC BAA-793 / NCIMB 8826 / WCFS1) (Lactobacillus plantarum): hisC (Q88UE6; by sequence model)
- Lactococcus lactis subsp. cremoris (strain MG1363): hisC (A2RKS5; by sequence model)
- Lactococcus lactis subsp. cremoris (strain SK11): hisC (Q02YW3; by sequence model)
- Lactococcus lactis subsp. lactis (strain IL1403) (Streptococcus lactis): hisC (Q02135)
- Legionella pneumophila (strain Lens): hisC2 (Q5WV43; by sequence model); hisC1 (Q5WX92; by sequence model)
- Legionella pneumophila (strain Paris): hisC2 (Q5X3Q5; by sequence model); hisC1 (Q5X5X0; by sequence model)
- Legionella pneumophila subsp. pneumophila (strain Philadelphia 1 / ATCC 33152 / DSM 7513): hisC2 (Q5ZU10; by sequence model); hisC1 (Q5ZW88; by sequence model)
- Leptospira borgpetersenii serovar Hardjo-bovis (strain JB197): hisC (Q04QW8; by sequence model)
- Leptospira borgpetersenii serovar Hardjo-bovis (strain L550): hisC (Q04Z75; by sequence model)
- Leptospira interrogans serogroup Icterohaemorrhagiae serovar Lai (strain 56601): hisC (Q8F6W9; by sequence model)
- Leptospira interrogans serogroup Icterohaemorrhagiae serovar copenhageni (strain Fiocruz L1-130): hisC (Q72PG3; by sequence model)
- Leuconostoc citreum (strain KM20): hisC (B1N009; by sequence model)
- Leuconostoc mesenteroides subsp. mesenteroides (strain ATCC 8293 / DSM 20343 / BCRC 11652 / CCM 1803 / JCM 6124 / NCDO 523 / NBRC 100496 / NCIMB 8023 / NCTC 12954 / NRRL B-1118 / 37Y): hisC (Q03VY3; by sequence model)
- Limosilactobacillus fermentum (strain NBRC 3956 / LMG 18251) (Lactobacillus fermentum): hisC (B2GBR8; by sequence model)
- Listeria innocua serovar 6a (strain ATCC BAA-680 / CLIP 11262): hisC (Q92A83; by sequence model)
- Listeria monocytogenes serotype 4a (strain HCC23): hisC (B8DC01; by sequence model)
- Listeria monocytogenes serotype 4b (strain CLIP80459): hisC (C1KWM5; by sequence model)
- Listeria monocytogenes serotype 4b (strain F2365): hisC (Q71Y90; by sequence model)
- Listeria monocytogenes serovar 1/2a (strain ATCC BAA-679 / EGD-e): hisC (Q8Y5X8; by sequence model)
- Listeria welshimeri serovar 6b (strain ATCC 35897 / DSM 20650 / CCUG 15529 / CIP 8149 / NCTC 11857 / SLCC 5334 / V8): hisC (A0AK37; by sequence model)
- Lysinibacillus sphaericus (strain C3-41): hisC (B1HTD4; by sequence model)
- Macrococcoides caseolyticum (strain JCSC5402) (Macrococcus caseolyticus): hisC (B9EAC1; by sequence model)

Enzyme classification: EC 2.6.1.9, histidinol-phosphate transaminase
Gene Ontology function: GO:0004400 L-histidinol-phosphate:2-oxoglutarate transaminase activity
Cross-references: EcoCyc HISTAMINOTRANS-RXN; MetaCyc HISTAMINOTRANS-RXN; KEGG R03243
Rhea entry RHEA:23744. (part 1 of 2)
